Relations of Homo sapiens GUSBP9 in Comparative Toxicogenomics Database, through Pathway Commons

GUSBP9 is affected by 2,2',5,5'-tetrachlorobiphenyl [PMID 36804509]; aristolochic acid A [PMID 33212167]; benzo[a]pyrene [PMID 32234424]; sodium arsenite [PMID 34032870].